In vitro keratinocyte mitosis
Multiple Functions of the Integrin α6β4 in Epidermal Homeostasis and Tumorigenesis. Kevin Wilhelmsen, et al. Mol Cell Biol. 2006 Apr;26(8):2877-2886. PMC1446957, FIG. 5

In vitro keratinocyte mitosis. Laminin-5 ligation or MAb cross-linking of β4 (in lipid rafts) results in the activation and recruitment of Shc to tyrosine 1526 on β4. The data suggest that this event is sufficient to activate the classical MAP kinase cell cycle progression pathway. Importantly, the activated EGF receptor (EGFR) competes with tyrosine phosphorylated β4 for Shc binding and can independently induce mitosis. PTP, protein tyrosine phosphatase.

Text mining of the figure suggests these Homo sapiens genes: EGF, SHE, GRB2, EGFR
